decanoyl-[acyl-carrier protein],reduced ferredoxin:oxygen oxidoreductase (9,10-dehydrogenating)
KEGG reaction R12715

Equation:
Decanoyl-[acp] + 4 Reduced ferredoxin + 2 Oxygen + 4 H+ <=> Dec-9-ynoyl-[acyl-carrier protein] + 4 Reduced ferredoxin + 4 H2O

Compounds:
  H2O (C00001, H2O)
  Oxygen (C00007, O2)
  H+ (C00080, H)
  Reduced ferredoxin (C00138)
  Decanoyl-[acp] (C05755, C10H19OSR)
  Dec-9-ynoyl-[acyl-carrier protein] (C22354, C10H15OSR)

Enzymes:
  decanoyl-[acyl-carrier protein] acetylenase (EC 1.14.19.78)

Comment:
  two-step reaction (see R12716+R12717)
